Epidermolysis Bullosa
Organism: Homo sapiens
Source: DisGeNet, disease

Members (20):
1. CD151, COL17A1, COL7A1, DSP, EXPH5, FERMT1, ITGA3, ITGA6, ITGB4, JUP, KLHL24, KRT14, KRT5, LAMA3, LAMB3, LAMC2, MMP1, PKP1, PLEC, TGM5